Protoheme biosynthesis in Leptospira biflexa serovar Patoc (strain Patoc 1 / ATCC 23582 / Paris)

Class: Porphyrin-containing compound metabolism

Sub-pathway: protoheme from protoporphyrin-IX
Step 1 of 1: Ferrochelatase, gene hemH (LEPBI_I1164), UniProt B0SNJ9, EC 4.98.1.1
  heme b + 2 H(+) = protoporphyrin IX + Fe(2+) [RHEA:22584]
  Location: Cytoplasm
  Function: Catalyzes the ferrous insertion into protoporphyrin IX.
  Evidence for the pathway: by sequence model
